N-(3-Oxohexanoyl)homoserine lactone (cpd08637) in ModelSEED biochemistry

formula C10H15NO4, charge 0, mass 213.0; SMILES CCCC(=O)CC(=O)N[C@H]1CCOC1=O; InChIKey YRYOXRMDHALAFL-QMMMGPOBSA-N

Synonyms: 3-oxo-N-(tetrahydro-2-oxo-3-furanyl)hexanamide; N-(3-oxohexanoyl)-L-homoserine lactone; N-3-oxohexanoyl)-3-aminodihydro-2(3H)-furanone; AI-1 (Vibrio fischeri); VAI-1; autoinducer 1 (Aliivibrio fischeri); autoinducer 1 (Vibrio fischeri)

KEGG C11839; MetaCyc CPD-10780

Formed in:
- S-Adenosyl-L-methionine + 3-Oxohexanoyl-[acp] <=> H+ + 5-Methylthioadenosine + N-(3-Oxohexanoyl)homoserine lactone + ACP (rxn20812, EC 2.3.1.184)
Consumed in:
- H2O + N-(3-Oxohexanoyl)homoserine lactone => H+ + N-(3-oxohexanoyl)-L-homoserine (rxn17785, EC 3.1.1.81)
- H2O + N-(3-Oxohexanoyl)homoserine lactone <=> 3-Oxohexanoate + 2-Aminobutan-4-olide (rxn20825, EC 3.5.1.97)
- H2O + N-(3-Oxohexanoyl)homoserine lactone <=> 3-Oxohexanoate + L-Homoserine lactone (rxn41802, EC 3.5.1.97)